Zinc transporter 3 (gene SLC30A3, UniProt Q99726, HMDBP12038, locus 2p23.3); also called ZnT-3, Solute carrier family 30 member 3

Organism: Homo sapiens
Specific function: Involved in accumulation of zinc in synaptic vesicles (By similarity).

Gene Ontology
Biological process: regulation of sequestering of zinc ion; positive regulation of transport
Cellular component: integral to plasma membrane; cell junction; synaptic vesicle membrane; synaptic vesicle; neuron projection; late endosome
Molecular function: zinc transporting ATPase activity